Relations of Homo sapiens ADPGK in Comparative Toxicogenomics Database, through Pathway Commons
Gene-to-gene relations here were derived automatically, often by joining two papers through a shared chemical. They need not mean that one gene acts on the other.

ADPGK has its expression controlled by INS [PMID 28628672].
ADPGK is affected by 2,2',4,4'-Tetrabromodiphenyl ether [PMID 31675489]; 2,4-dibromophenyl 2,4,6-tribromophenyl ether [PMID 31675489]; 3-isobutyl-1-methyl-7H-xanthine [PMID 28628672]; Arsenic [PMID 25304211]; CGP 52608 [PMID 28238834]; N(alpha)-methyl-L-tryptophan [PMID 31054353]; Resveratrol [PMID 23557933]; acrolein [PMID 32699268]; aflatoxin B1 [PMID 22100608]; alpha-pinene [PMID 32699268]; azaspiracid [PMID 28939011]; bisphenol A [PMID 31675489]; bisphenol F [PMID 28628672]; carbamazepine [PMID 25979313]; dexamethasone [PMID 28628672]; dimercaprol [PMID 26598702]; doxorubicin [PMID 29803840]; indometacin [PMID 28628672]; ivermectin [PMID 32959892]; nickel atom [PMID 25583101]; ozone [PMID 32699268]; perfluorooctanoic acid [PMID 26879310]; trichostatin A [PMID 28542535]; valproic acid [PMID 23179753]; volatile organic compound [PMID 32699268].
ADPGK is in a complex with RORA.